# compound 3 [PMID: 19097791]
Type: synthetic organic

Targets:
- cyclin dependent kinase 2 [CDK2] (inhibitor, inhibition; pIC50 8.4; human; PMID 19097791)
- protein kinase C zeta [PRKCZ] (inhibitor, inhibition; pIC50 8.6; human; PMID 19097791)